MNXR174372: levanase

Reaction: a fructooligosaccharide = a levan + H2O
Not balanced or not checked.
Compounds:
- a fructooligosaccharide (MNXM11604; metacycM:Fructooligosaccharides)
- a levan (MNXM733774; metacycM:Levan), C24H41O21*, charge 0, SMILES [*]OC[C@H]1O[C@@](CO)(OC[C@H]2O[C@@](CO)(OC[C@H]3O[C@@](CO)(O[C@H]4O[C@H](CO)[C@@H](O)[C@H](O)[C@H]4O)[C@@H](O)[C@@H]3O)[C@@H](O)[C@@H]2O)[C@@H](O)[C@@H]1O
- H2O (WATER; mnx:WATER), H2O, charge 0, SMILES [H]O[H]
EC numbers: 3.2.1.65 (levanase)

The same reaction in each source database:
- ModelSEED rxn17982 (levanase; (2->6)-beta-D-fructan fructanohydrolase; 2,6-beta-D-fructan fructanohydrolase; 3.2.1.65-RXN.c; levan hydrolase): H2O + Levan = Fructooligosaccharides
